LY96: innate immunity interactions
Curated in InnateDB. Organism: Homo sapiens.

- CIRBP interacts with LY96 (physical association). surface plasmon resonance array, PMID 24097189
- Complex of 3 interactors (physical association). affinity chromatography technology, PMID 18990700
- Complex of 3 interactors (physical association). affinity technology, PMID 23667563
- Complex of 3 interactors (physical association). surface plasmon resonance array, PMID 24097189
- Complex of 3 interactors (physical interaction). surface plasmon resonance array, PMID 22842477
- Complex of 4 interactors (physical association). affinity technology, PMID 23667563
- LY86 interacts with LY96 (physical association). anti tag coimmunoprecipitation, epithelial cell, embryonic kidney cell line, PMID 15852007; anti tag coimmunoprecipitation, PMID 19060881
- LY96 interacts with CEBPB (transcriptional regulation; LY96 dna). chromatin immunoprecipitation assays, liver cancer cell, PMID 19632992
- LY96 interacts with MBL2 (physical association). solid phase assay, PMID 19840833; anti tag coimmunoprecipitation, PMID 19840833
- LY96 interacts with SFTPD (physical association). anti tag coimmunoprecipitation, PMID 18991397; pull down, PMID 18991397; surface plasmon resonance, PMID 18991397
- LY96 interacts with SPI1 (transcriptional regulation; LY96 dna). chromatin immunoprecipitation assays, liver cancer cell, PMID 19632992
- LY96 interacts with TLR4 (physical association). anti tag coimmunoprecipitation, pro-B cell, peripheral blood, PMID 10359581; anti tag coimmunoprecipitation, kidney cell line, PMID 11435474; solid phase assay, PMID 15557191; surface plasmon resonance, PMID 15557191; biotin tag, PMID 17056597; solid phase assay, PMID 17056597; anti tag coimmunoprecipitation, epithelial cell, cervical cancer cell line, PMID 11976338; anti tag coimmunoprecipitation, kidney cell line, PMID 16272300; anti tag coimmunoprecipitation, kidney cell line, PMID 11160242; anti tag coimmunoprecipitation, kidney cell line, PMID 15694388; affinity chromatography technology, epithelial cell, cervical cancer cell line, PMID 14607928; anti tag coimmunoprecipitation, kidney cell line, PMID 12960171; anti tag coimmunoprecipitation, kidney cell line, PMID 15728506; anti tag coimmunoprecipitation, kidney cell line, PMID 11593030; nuclear magnetic resonance, PMID 22433852; coimmunoprecipitation, PMID 10359581; x ray scattering, PMID 22532668; anti tag coimmunoprecipitation, PMID 19060881; molecular sieving, PMID 19252480; solid phase assay, PMID 22474354
- LY96 interacts with TLR4 (physical association). molecular sieving, PMID 17803912; affinity chromatography technology, PMID 11976338; affinity chromatography technology, PMID 10359581; surface plasmon resonance array, PMID 24097189
- LY96 physically interacts with LY96 (physical interaction). anti tag coimmunoprecipitation, epithelial cell, cervical cancer cell line, PMID 11976338
- LY96 physically interacts with SFTPA1 (physical interaction). solid phase assay, PMID 16754682; surface plasmon resonance, PMID 16754682
- LY96 physically interacts with SFTPA2 (physical interaction). coimmunoprecipitation, PMID 16754682
- LY96 physically interacts with TLR2 (physical interaction). anti tag coimmunoprecipitation, kidney cell line, PMID 11160242